beta-1,4-mannooligosaccharide/beta-1,4-mannosyl-N-acetylglucosamine phosphorylase
KEGG ortholog K18785
Symbol: mp2
EC: 2.4.1.319, 2.4.1.320

Reactions catalysed:
1,4-beta-D-Mannooligosaccharide(n) + (n-2) Orthophosphate <=> Mannobiose + (n-2) D-Mannose 1-phosphate (R10811)
beta-D-Mannosyl-1,4-N-acetyl-D-glucosamine + Orthophosphate <=> N-Acetyl-D-glucosamine + D-Mannose 1-phosphate (R10829)

Functional classification:
KEGG Orthology (KO) > Not Included in Pathway or Brite > Unclassified: metabolism > Enzymes with EC numbers
Enzymes > 2. Transferases > 2.4  Glycosyltransferases > 2.4.1  Hexosyltransferases > 2.4.1.319  beta-1,4-mannooligosaccharide phosphorylase
Enzymes > 2. Transferases > 2.4  Glycosyltransferases > 2.4.1  Hexosyltransferases > 2.4.1.320  1,4-beta-mannosyl-N-acetylglucosamine phosphorylase

Cross-references:
COG: COG2152

References:
Kawahara R et al. Metabolic mechanism of mannan in a ruminal bacterium, Ruminococcus albus, involving two mannoside phosphorylases and cellobiose 2-epimerase: discovery of a new carbohydrate phosphorylase, beta-1,4-mannooligosaccharide phosphorylase. J Biol Chem 287:42389-99 (2012) doi:10.1074/jbc.M112.390336
Nihira T et al. Discovery of beta-1,4-D-mannosyl-N-acetyl-D-glucosamine phosphorylase involved in the metabolism of N-glycans. J Biol Chem 288:27366-74 (2013) doi:10.1074/jbc.M113.469080
